Transferred to 2.4.2.53
EC 2.7.8.30
Class: Transferases > Transferring phosphorus-containing groups > Transferases for other substituted phosphate groups

[Comment]
- Transferred entry: undecaprenyl-phosphate 4-deoxy-4-formamido-L-arabinose transferase. Now EC 2.4.2.53, undecaprenyl-phosphate 4-deoxy-4-formamido-L-arabinose transferase

[History]
- EC 2.7.8.30 created 2010, modified 2011, deleted 2013
